Pathway figure: Mesenchymal-­epithelial interactions during digestive tract development and epithelial stem cell regeneration
Paper: Mesenchymal-­epithelial interactions during digestive tract development and epithelial stem cell regeneration. Ludovic Le Guen, et al. Cell Mol Life Sci. 2015 Oct;72(20):3883-3896. PMC5395663, F1
Candidate Homo sapiens genes, from OCR of the figure and alias matching: WNT5A, SFRP2, SFRP1, BARX1, CDX2, SOX9, GATA3, FOXF1, FOXF2, SHH

Caption: Throughout the AP axis, epithelial Shh induces Bmp4 expression in the adjacent mesenchyme, with the exception of the distal stomach where Bapx1 represses Bmp4 and Wnt5a expression. In the distal stomach, Barx1, which is upstream of Bapx1, regulates the mesenchymal expression of the WNT antagonists sFRP1 and sFRP2 that inhibit WNT activity and Cdx expression in the gastric epithelium. In the small intestine, Foxf1 and Foxf2 activate Bmp4, leading to BMP activity in both mesoderm and endoderm. In the pyloric sphincter, Bmp4 activates the expression of Nkx2.5 and Sox9 that induce the pyloric epithelial phenotype through modulation of mesenchymal-epithelial signaling. In addition, Bapx1, Gata3 and Isl1 regulate Sox9 expression in the pyloric structure. SOX9 controls Gremlin expression in the pyloric sphincter mesenchyme. Gremlin, a diffusible factor, modulates the activation of the endodermal BMP pathway to induce the specific pyloric epithelium differentiation.
